2,4,6-Triaminotoluene (cpd15106) in ModelSEED biochemistry

formula C7H11N3, charge 0, mass 137.0; SMILES Cc1c(N)cc(N)cc1N; InChIKey YYDRNPOEMZZTPM-UHFFFAOYSA-N

KEGG C16400

Formed in:
- 2,4-Diamino-6-nitrotoluene <=> 2,4,6-Triaminotoluene (rxn07817)
- 2,6-Diamino-4-nitrotoluene <=> 2,4,6-Triaminotoluene (rxn07820)
Consumed in:
- 2,4,6-Triaminotoluene => 2,4-Diamino-6-hydroxylaminotoluene (rxn07825, EC 1.8.99.3)
- 2,4,6-Triaminotoluene => 2-Methylphloroglucinol (rxn07830)